2-hydroxy-6-oxo-6-phenylhexa-2,4-dienoate = 2,6-dioxo-6-phenylhexa-3-enoate
Rhea reaction RHEA:32771

Left side:
- 2-hydroxy-6-oxo-6-phenylhexa-2,4-dienoate: CHEBI:58284; formula C12H9O4, charge -1; SMILES O=C([O-])C(O)=CC=CC(=O)c1ccccc1
Right side:
- 2,6-dioxo-6-phenylhexa-3-enoate: CHEBI:64675; formula C12H9O4, charge -1; SMILES O=C([O-])C(=O)C=CCC(=O)c1ccccc1
Reaction SMILES (left to right): [H]C(=CC(=O)C1=CC=CC=C1)C=C(O)C(=O)[O-]>>[H]C(=CC(=O)C(=O)[O-])CC(=O)C1=CC=CC=C1
Status: approved, chemically balanced.
Cross-references: MetaCyc RXN-13319
Comment: This reaction can occur spontaneously. Published in Omori, T., Sugimura, K., Ishigooka, H. and Minoda, Y. Purification and some properties of a 2-hydroxy-6-oxo-6-phenylhexa-2,4-dienoic acid hydrolyzing enzyme from Pseudomonas cruciviae S93 B1 involved in the degradation of biphenyl. Agric. Biol. Chem. 50 (1986) 931-937.
